risuteganib
Homo sapiens, Comparative Toxicogenomics Database, MeSH C000712274

Interactions in context:
- risuteganib promotes the reaction [hydroquinone results in increased expression of HMOX1 mRNA] (PMID 32818234)
- risuteganib promotes the reaction [hydroquinone results in increased expression of HMOX1 protein] (PMID 32818234)

Effects on cell and tissue processes:
- risuteganib inhibits the reaction [hydroquinone results in increased actin cytoskeleton reorganization], in Retinal Pigment Epithelium, Cells, Cultured (PMID 32818234)
- risuteganib inhibits the reaction [hydroquinone results in increased apoptotic process], in Retinal Pigment Epithelium, Cells, Cultured (PMID 32818234)
- risuteganib inhibits the reaction [hydroquinone results in decreased cellular metabolic process], in Retinal Pigment Epithelium, Cells, Cultured (PMID 32818234)
- risuteganib inhibits the reaction [hydroquinone results in increased necrotic cell death], in Retinal Pigment Epithelium, Cells, Cultured (PMID 32818234)
- risuteganib inhibits the reaction [[hydroquinone affects reactive oxygen species metabolic process] which results in increased abundance of Reactive Oxygen Species], in Retinal Pigment Epithelium, Cells, Cultured (PMID 32818234)
- risuteganib inhibits the reaction [hydroquinone affects regulation of mitochondrial membrane potential], in Retinal Pigment Epithelium, Cells, Cultured, Mitochondria (PMID 32818234)
